hairy and enhancer of split 2/6/7
KEGG ortholog K09087
Symbol: HES2_6_7

[Pathways]
Human papillomavirus infection (map05165)

[Diseases]
Spondylocostal dysostosis (H00517)

[Functional classification]
KEGG Orthology (KO) > Brite Hierarchies > Protein families: genetic information processing > Transcription factors
Transcription factors > Eukaryotic type > Basic helix-loop-helix (bHLH) > Hairy, Hairy/E(SPL)

[Genes in model organisms]
Homo sapiens (human): HES2, HES6, HES7
Mus musculus (house mouse): Hes2, Hes6, Hes7
Rattus norvegicus (rat): Hes7, Hes2, Hes6
Danio rerio (zebrafish): her5, her1, her8a, hes6, hes2.1, her8.2, her7, hes2.2

[References]
Vasiliauskas D and Stern CD. Expression of mouse HES-6, a new member of the Hairy/Enhancer of split family of bHLH transcription factors. Mech Dev 98:133-7 (2000) doi:10.1016/S0925-4773(00)00443-3
